Relations of Homo sapiens POC1A in Comparative Toxicogenomics Database, through Pathway Commons
Pathway Commons computed the links between genes from records about chemicals. Many just mean that two genes share a chemical or a treatment in the cited papers.

POC1A has its state changed by AQP7 [PMID 11972053, 32406909]; AQP9 [PMID 11972053, 19341753, 32406909]; AS3MT [PMID 28537708, 32406909]; CTSL [PMID 23968587, 32406909]; GSTO1 [PMID 16930657, 32406909]; PNP [PMID 12928150, 19248796, 32406909]; SLCO1B1 [PMID 16479312, 32406909].
POC1A is affected by (-)-epigallocatechin 3-gallate [PMID 22079256]; 2,3,7,8-tetrachlorodibenzodioxine [PMID 21496263, 33387578]; 2-palmitoylglycerol [PMID 37199045]; Aflatoxin B2 alpha [PMID 30157460]; N(alpha)-methyl-L-tryptophan [PMID 31054353]; N-Nitrosopyrrolidine [PMID 32234424]; acrylamide [PMID 32763439]; aflatoxin B1 [PMID 22100608]; all-trans-retinoic acid [PMID 33167477]; arsenite(3-) [PMID 32406909]; benzo[a]pyrene [PMID 20064835, 30157460]; benzo[a]pyrene diol epoxide I [PMID 20382639, 26238291]; bisphenol A [PMID 29275510, 32145629]; calcitriol [PMID 21592394]; cisplatin [PMID 27594783]; copper(II) sulfate [PMID 19549813]; coumestrol [PMID 19167446]; cyclosporin A [PMID 25562108]; diallyl trisulfide [PMID 34995734]; fragrance [PMID 24768652]; hydrogen peroxide [PMID 20044591]; isobutanol [PMID 29432896]; leflunomide [PMID 28988120]; paracetamol [PMID 22230336, 33387578]; perfluorooctanoic acid [PMID 36326898].
POC1A is affected by potassium chromate [PMID 22079256]; propanal [PMID 26079696]; quercitrin [PMID 25193878]; sodium arsenite [PMID 29301061, 29361514, 34032870]; sunitinib [PMID 31533062]; testosterone [PMID 21592394].
POC1A is in a complex with G3BP1.